EC 2.3.1.7: carnitine O-acetyltransferase (BRENDA) (part 4 of 4)
Reaction: acetyl-CoA + carnitine = CoA + O-acetylcarnitine

Protein in Candida albicans: dimorphic yeast, C316 [Sheridan 1996]; studied in [Zhou 2008, Strijbis 2008, Strijbis 2010]
Natural substrates and products in Candida albicans: acetyl-CoA + carnitine <=> O-acetylcarnitine + CoASH [Sheridan 1996]; acyl-CoA + carnitine <=> acylcarnitine + CoASH [Sheridan 1996]; acylcarnitine + CoASH <=> acyl-CoA + carnitine [Sheridan 1996]; O-acetylcarnitine + CoASH <=> acetyl-CoA + carnitine (key enzyme for the translocation of acetyl units between intracellular compartments) [Sheridan 1996]; carnitine acetyltransferases are required for growth on non-fermentable carbon sources but not for pathogenesis in Candida albicans [Zhou 2008]; carnitine acetyltransferases are required for growth on non-fermentable carbon sources but not for pathogenesis in Candida albicans. Strains lacking CTN1 or CTN2 are unable to grow on ethanol or acetate as sole carbon source [Zhou 2008]
Substrates and products in Candida albicans: acetyl-CoA + L-(-)carnitine <=> O-acetylcarnitine + CoASH [Sheridan 1996]; octanoyl-CoA and palmitoyl-CoA are no substrates [Sheridan 1996]; n-butyryl-CoA + carnitine <=> n-butyrylcarnitine + CoASH [Sheridan 1996]; n-butyrylcarnitine + CoASH <=> n-butyryl-CoA + carnitine [Sheridan 1996]; O-acetylcarnitine + CoASH <=> acetyl-CoA + L-(-)carnitine [Sheridan 1996]; propionyl-CoA + L-(-)carnitine <=> propionylcarnitine + CoASH [Sheridan 1996]; propionylcarnitine + CoASH <=> propionyl-CoA + L-(-)carnitine [Sheridan 1996]
KM in Candida albicans: 0.014 mM for acetyl-CoA (peroxisomal enzyme) [Sheridan 1996]; 0.034 mM for propionyl-CoA (peroxisomal enzyme) [Sheridan 1996]; 0.038 mM for acetyl-CoA (mitochondrial enzyme) [Sheridan 1996]; 0.185 mM for propionyl-CoA (mitochondrial enzyme) [Sheridan 1996]
Specific activity in Candida albicans: 0.002 µmol/min/mg (carbon source glucose, peroxisomal enzyme) [Sheridan 1996]; 0.04 µmol/min/mg (carbon source serum, peroxisomal enzyme) [Sheridan 1996]; 0.06 µmol/min/mg (carbon source glucose, mitochondrial enzyme) [Sheridan 1996]; 0.27 µmol/min/mg (carbon source serum, mitochondrial enzyme) [Sheridan 1996]; 4.5 µmol/min/mg (carbon source triolein, mitochondrial enzyme) [Sheridan 1996]; 8.8 µmol/min/mg (carbon source triolein, peroxisomal enzyme) [Sheridan 1996]
Function in Candida albicans: physiological function (carnitine acetyltransferase Yat1 is cytosolic and contributes to acetyl-CoA transport from the cytosol during growth on ethanol or acetate, but its activity is not required for growth on oleate) [Strijbis 2010]; physiological function (mitochondrial carnitine acetyltransferase Cat2 is required for the intramitochondrial conversion of acetylcarnitine to acetyl-CoA, which is essential for a functional tricarboxylic acid cycle during growth on oleate, acetate, ethanol, and citrate. Peroxisomal Cat2 is essential neither for export of acetyl units during growth on oleate nor for the import of acetyl units during growth on acetate or ethanol. Oxidation of fatty acids still takes place in the absence of peroxisomal Cat2, but biomass formation is absent, and the strain displays a growth delay on acetate and ethanol that can be partially rescued by the addition of carnitine) [Strijbis 2010]
Localisation in Candida albicans: mitochondrion [Sheridan 1996]; peroxisome [Sheridan 1996]; cytosol (isoforms Yat1 and Yat2) [Strijbis 2010]; mitochondrion (isoform Cat2) [Strijbis 2010]; peroxisome (isoform Cat2) [Strijbis 2010]
pH optimum in Candida albicans: 7.5-7.8 (peroxisomal enzyme) [Sheridan 1996]; 8 (mitochondrial enzyme) [Sheridan 1996]
Purification in Candida albicans: partially [Sheridan 1996]
Names used in Candida albicans: CAT [Sheridan 1996]; carnitine acetyltransferase [Zhou 2008]; CTN1 [Zhou 2008]; CTN2 [Zhou 2008]; CTN3 [Zhou 2008]; carnitine acetyltransferase CAT2 [Strijbis 2008]; CAT2 [Strijbis 2010]; Yat1 [Strijbis 2010]

Protein in Camelus dromedarius: arabian camel [Alhomida 1996a, Alhomida 1996b, Alhomida 1996c]
Natural substrates and products in Camelus dromedarius: acetyl-CoA + carnitine <=> O-acetylcarnitine + CoASH [Alhomida 1996a, Alhomida 1996b, Alhomida 1996c]; acyl-CoA + carnitine <=> acylcarnitine + CoASH [Alhomida 1996a, Alhomida 1996b, Alhomida 1996c]; acylcarnitine + CoASH <=> acyl-CoA + carnitine [Alhomida 1996a, Alhomida 1996b, Alhomida 1996c]; O-acetylcarnitine + CoASH <=> acetyl-CoA + carnitine [Alhomida 1996a, Alhomida 1996b, Alhomida 1996c]
Substrates and products in Camelus dromedarius: acetyl-CoA + L-(-)carnitine <=> O-acetylcarnitine + CoASH [Alhomida 1996a, Alhomida 1996b, Alhomida 1996c]; O-acetylcarnitine + CoASH <=> acetyl-CoA + L-(-)carnitine [Alhomida 1996a, Alhomida 1996b, Alhomida 1996c]; n-butyryl-CoA + carnitine <=> n-butyrylcarnitine + CoASH [Alhomida 1996b, Alhomida 1996c]; n-butyrylcarnitine + CoASH <=> n-butyryl-CoA + carnitine [Alhomida 1996b, Alhomida 1996c]; propionyl-CoA + L-(-)carnitine <=> propionylcarnitine + CoASH [Alhomida 1996b, Alhomida 1996c]; propionylcarnitine + CoASH <=> propionyl-CoA + L-(-)carnitine [Alhomida 1996b, Alhomida 1996c]; palmitoyl-CoA is no substrate [Alhomida 1996c]
Inhibitors (-) in Camelus dromedarius: 5,5'-dithio-bis(2-nitrobenzoic acid) [Alhomida 1996a]; Cu2+ [Alhomida 1996a]; CuSO4 [Alhomida 1996a]; Hg2+ [Alhomida 1996a]; HgCl2 [Alhomida 1996a]; iodoacetamide [Alhomida 1996a]; Methoxycarbonyl-CoA disulfide [Alhomida 1996a]; Zn2+ [Alhomida 1996a]; ZnSO4 [Alhomida 1996a]
KM in Camelus dromedarius: 0.039 mM for L-(-)-carnitine [Alhomida 1996b]; 0.044 mM for acetyl-CoA [Alhomida 1996b]; 0.244 mM for L-(-)-carnitine [Alhomida 1996b]; 0.307 mM for acetyl-DL-carnitine [Alhomida 1996b]; 0.0173 mM for propionyl-CoA [Alhomida 1996c]; 0.0277 mM for CoASH [Alhomida 1996c]; 0.029 mM for butyryl-CoA [Alhomida 1996c]
Specific activity in Camelus dromedarius: 94 µmol/min/mg [Alhomida 1996b, Alhomida 1996c]
Localisation in Camelus dromedarius: microsome [Alhomida 1996a, Alhomida 1996c]; mitochondrion (membrane-bound) [Alhomida 1996a, Alhomida 1996b, Alhomida 1996c]; peroxisome [Alhomida 1996a, Alhomida 1996b, Alhomida 1996c]; microsome (membrane bound) [Alhomida 1996b]
Source tissue in Camelus dromedarius: muscle [Alhomida 1996a, Alhomida 1996b, Alhomida 1996c]; skeletal muscle [Alhomida 1996a, Alhomida 1996b, Alhomida 1996c]
Subunits in Camelus dromedarius: monomer (1 * 59000, SDS-PAGE) [Alhomida 1996c]
Molecular weight in Camelus dromedarius: 59000 Da (gel filtration, native and SDS-PAGE) [Alhomida 1996c]
pH optimum in Camelus dromedarius: 7.2-8 [Alhomida 1996b]
pH range in Camelus dromedarius: 6-9 (activity declines rapidly on either side of the optimum pH) [Alhomida 1996b]
Names used in Camelus dromedarius: CAT [Alhomida 1996a, Alhomida 1996b, Alhomida 1996c]

Protein in Saccharomyces cerevisiae: baker's yeast [Kispal 1991, Alhomida 1996a, Jernejc 1996, Kawachi 1996a, Kawachi 1996b, Brunner 1997]; CAT2 (P32796) [Cordente 2007, Franken 2008]
Natural substrates and products in Saccharomyces cerevisiae: acetyl-CoA + carnitine <=> O-acetylcarnitine + CoASH [Kispal 1991, Alhomida 1996a, Jernejc 1996, Kawachi 1996a, Kawachi 1996b, Brunner 1997]; acyl-CoA + carnitine <=> acylcarnitine + CoASH [Kispal 1991, Alhomida 1996a, Jernejc 1996, Kawachi 1996a, Kawachi 1996b, Brunner 1997]; acylcarnitine + CoASH <=> acyl-CoA + carnitine [Kispal 1991, Alhomida 1996a, Jernejc 1996, Kawachi 1996a, Kawachi 1996b, Brunner 1997]; O-acetylcarnitine + CoASH <=> acetyl-CoA + carnitine (acetate metabolism, enzyme transports activated acetyl group from the cytosol into the mitochondrial matrix) [Kispal 1991]; O-acetylcarnitine + CoASH <=> acetyl-CoA + carnitine [Alhomida 1996a, Jernejc 1996, Kawachi 1996a, Kawachi 1996b, Brunner 1997]; acetyl-CoA + carnitine -> CoA + O-acetylcarnitine (this reaction is important in transferring activated acetyl groups to the mitochondria and in regulating the acetyl-CoA/CoA pools within the cell) [Cordente 2007]; carnitine acetyltransferases catalyse the reversible reaction between carnitine and acetyl-CoA to form acetylcarnitine and free CoA. This reaction is important in transferring activated acetyl groups to the mitochondria and in regulating the acetyl-CoA/CoA pools within the cell [Cordente 2007]; CAT2 contributes to the response to oxidative stress [Franken 2008]
Substrates and products in Saccharomyces cerevisiae: acetyl-CoA + L-(-)carnitine <=> O-acetylcarnitine + CoASH [Kispal 1991, Alhomida 1996a, Jernejc 1996, Kawachi 1996a, Kawachi 1996b, Brunner 1997]; O-acetylcarnitine + CoASH <=> acetyl-CoA + L-(-)carnitine [Kispal 1991, Alhomida 1996a, Jernejc 1996, Kawachi 1996a, Kawachi 1996b, Brunner 1997]; acetyl-CoA + carnitine -> CoA + O-acetylcarnitine [Cordente 2007]
Inhibitors (-) in Saccharomyces cerevisiae: Ca2+ [Alhomida 1996a, Jernejc 1996]; Mg2+ [Alhomida 1996a, Jernejc 1996]
KM in Saccharomyces cerevisiae: 0.0177 mM for acetyl-CoA [Kispal 1991]; 0.076 mM for acetyl-CoA [Kispal 1991]; 0.17 mM for L-(-)-carnitine [Kispal 1991]; 0.23 mM for L-(-)-carnitine [Kispal 1991]
Specific activity in Saccharomyces cerevisiae: 200 µmol/min/mg [Kispal 1991]
Localisation in Saccharomyces cerevisiae: mitochondrial matrix [Kispal 1991, Kawachi 1996b]; mitochondrion [Kispal 1991, Alhomida 1996a, Jernejc 1996, Kawachi 1996a, Kawachi 1996b, Brunner 1997, Franken 2008]; cytoplasm [Franken 2008]
Subunits in Saccharomyces cerevisiae: hexamer (6 * 65000, SDS-PAGE) [Kispal 1991]
Molecular weight in Saccharomyces cerevisiae: 65000 Da (6 * 65000, SDS-PAGE) [Kispal 1991]; 400000 Da [Kispal 1991]
pH optimum in Saccharomyces cerevisiae: 7.5-8 [Kispal 1991]
pH range in Saccharomyces cerevisiae: 7-9 [Kispal 1991]
pH stability in Saccharomyces cerevisiae: 6-9 (below pH 6.0 enzyme undergoes irreversible inactivation) [Kispal 1991]
Cloning in Saccharomyces cerevisiae: cDNA cloned and sequenced [Kawachi 1996b]; overexpressing CAT2, which encodes the major mitochondrial and peroxisomal carnitine acetyltransferase, on the formation of esters and other flavour compounds during fermentation and overexpression of a modified CAT2 that results in a protein that localizes to the cytosol. The overexpression of both forms of CAT2 resulted in a reduction in ester concentrations, especially in ethyl acetate and isoamyl acetate [Cordente 2007]
Application in Saccharomyces cerevisiae: food industry (modulating aroma compounds during wine fermentation by manipulating carnitine acetyltransferases in Saccharomyces cerevisiae) [Cordente 2007]
Names used in Saccharomyces cerevisiae: S-CAT1 [Kawachi 1996b]; S-CAT2 [Kawachi 1996b]; CAT2 [Cordente 2007, Franken 2008]; carnitine acetyltransferase Cat2p [Franken 2008]; carnitine acetyltransferase Yat1p [Franken 2008]; carnitine acetyltransferase Yat2p [Franken 2008]

Protein in Aspergillus niger: A60 MZKIBK (NRLL 2270) [Jernejc 1996]
Natural substrates and products in Aspergillus niger: acetyl-CoA + carnitine <=> O-acetylcarnitine + CoASH [Jernejc 1996]; acyl-CoA + carnitine <=> acylcarnitine + CoASH [Jernejc 1996]; acylcarnitine + CoASH <=> acyl-CoA + carnitine [Jernejc 1996]; O-acetylcarnitine + CoASH <=> acetyl-CoA + carnitine [Jernejc 1996]
Substrates and products in Aspergillus niger: acetyl-CoA + L-(-)carnitine <=> O-acetylcarnitine + CoASH [Jernejc 1996]; O-acetylcarnitine + CoASH <=> acetyl-CoA + L-(-)carnitine [Jernejc 1996]
Inhibitors (-) in Aspergillus niger: Ca2+ [Jernejc 1996]; Cu2+ [Jernejc 1996]; Mg2+ [Jernejc 1996]; Mn2+ [Jernejc 1996]
Ki in Aspergillus niger: 0.0046 mM for Cu2+ [Jernejc 1996]; 1.5 mM for Mg2+ [Jernejc 1996]; 2.6 mM for Ca2+ [Jernejc 1996]; 5 mM for Mn2+ [Jernejc 1996]
KM in Aspergillus niger: 0.09 mM for CoASH (mitochondrial enzyme) [Jernejc 1996]; 0.1 mM for CoASH [Jernejc 1996]; 0.11 mM for CoASH (cytosolic enzyme) [Jernejc 1996]; 1 mM for carnitine (mitochondrial enzyme) [Jernejc 1996]; 1.1 mM for carnitine (cytosolic enzyme) [Jernejc 1996]
Specific activity in Aspergillus niger: 10.65 µmol/min/mg [Jernejc 1996]
Localisation in Aspergillus niger: cytosol [Jernejc 1996]; mitochondrion [Jernejc 1996]
Source tissue in Aspergillus niger: mycelium [Jernejc 1996]
Subunits in Aspergillus niger: dimer (2 * 39000, SDS-PAGE) [Jernejc 1996]
Molecular weight in Aspergillus niger: 39000 Da (2 * 39000, SDS-PAGE) [Jernejc 1996]; 77000 Da (gel filtration) [Jernejc 1996]
pH optimum in Aspergillus niger: 7.3 [Jernejc 1996]
Purification in Aspergillus niger: mitochondrial and cytosolic enzyme [Jernejc 1996]
Names used in Aspergillus niger: CAT [Jernejc 1996]

Protein in Cavia porcellus: guinea pig [Edwards 1974, Bieber 1981]; studied in [Seiler 2014]
Natural substrates and products in Cavia porcellus: acetyl-CoA + carnitine <=> O-acetylcarnitine + CoASH [Edwards 1974, Bieber 1981]; acyl-CoA + carnitine <=> acylcarnitine + CoASH [Edwards 1974, Bieber 1981]; acylcarnitine + CoASH <=> acyl-CoA + carnitine [Edwards 1974, Bieber 1981]; O-acetylcarnitine + CoASH <=> acetyl-CoA + carnitine [Edwards 1974, Bieber 1981]
Substrates and products in Cavia porcellus: acetyl-CoA + L-(-)carnitine <=> O-acetylcarnitine + CoASH [Edwards 1974, Bieber 1981]; O-acetylcarnitine + CoASH <=> acetyl-CoA + L-(-)carnitine [Edwards 1974, Bieber 1981]; acetyl-CoA + L-carnitine <=> CoA + O-acetylcarnitine [Seiler 2014]; butyryl-CoA + L-carnitine <=> CoA + O-butyrylcarnitine [Seiler 2014]; propionyl-CoA + L-carnitine <=> CoA + O-propionylcarnitine (preferred substrate) [Seiler 2014]
Inhibitors (-) in Cavia porcellus: oleoyl-CoA [Seiler 2014]; palmitoyl-CoA (direct mixed-model inhibitor) [Seiler 2014]
IC50 in Cavia porcellus: 0.0306 mM for palmitoyl-CoA (at pH 7.8 and 37°C) [Seiler 2014]
KM in Cavia porcellus: 0.1 mM for L-carnitine (at pH 7.8 and 37°C) [Seiler 2014]
Expression in Cavia porcellus: down-regulated (enzyme specific activity is diminished in muscles from obese and diabetic rodents despite increased protein abundance) [Seiler 2014]
Localisation in Cavia porcellus: mitochondrion [Edwards 1974, Bieber 1981, Seiler 2014]
Source tissue in Cavia porcellus: liver [Edwards 1974, Bieber 1981]; small intestine [Bieber 1981]; myocyte [Seiler 2014]
Names used in Cavia porcellus: carnitine acetyltransferase [Seiler 2014]; CRAT [Seiler 2014]

Protein in Ovis aries: sheep [Chase 1965, Edwards 1974]; sheep; ram [Huckle 1983]; studied in [Sharma 2008]
Natural substrates and products in Ovis aries: acetyl-CoA + carnitine <=> O-acetylcarnitine + CoASH [Chase 1965, Edwards 1974, Huckle 1983]; acyl-CoA + carnitine <=> acylcarnitine + CoASH [Chase 1965, Edwards 1974, Huckle 1983]; acylcarnitine + CoASH <=> acyl-CoA + carnitine [Chase 1965, Edwards 1974, Huckle 1983]; O-acetylcarnitine + CoASH <=> acetyl-CoA + carnitine [Chase 1965, Edwards 1974, Huckle 1983]
Substrates and products in Ovis aries: acetyl-CoA + L-(-)carnitine <=> O-acetylcarnitine + CoASH [Chase 1965, Edwards 1974, Huckle 1983]; O-acetylcarnitine + CoASH <=> acetyl-CoA + L-(-)carnitine [Chase 1965, Edwards 1974, Huckle 1983]
Source tissue in Ovis aries: liver [Chase 1965, Edwards 1974, Huckle 1983]; muscle [Chase 1965, Edwards 1974, Huckle 1983]; skeletal muscle [Huckle 1983]; spermatozoon [Huckle 1983]
pH range in Ovis aries: 4.5-8.5 [Edwards 1974]
Names used in Ovis aries: carnitine acetyltransferase [Sharma 2008]

Protein in Oryctolagus cuniculus: rabbit; new Zealand white [White 1973]; rabbit [Liu 2002]
Natural substrates and products in Oryctolagus cuniculus: acetyl-CoA + carnitine <=> O-acetylcarnitine + CoASH [White 1973, Liu 2002]; acyl-CoA + carnitine <=> acylcarnitine + CoASH [White 1973, Liu 2002]; acylcarnitine + CoASH <=> acyl-CoA + carnitine [White 1973, Liu 2002]; O-acetylcarnitine + CoASH <=> acetyl-CoA + carnitine [White 1973, Liu 2002]
Substrates and products in Oryctolagus cuniculus: acetyl-CoA + choline -> acetylcholine + CoASH [White 1973]; acetyl-CoA + L-(-)carnitine <=> O-acetylcarnitine + CoASH [White 1973, Liu 2002]; O-acetylcarnitine + CoASH <=> acetyl-CoA + L-(-)carnitine [White 1973, Liu 2002]
KM in Oryctolagus cuniculus: 1.1 mM for choline (brain enzyme) [White 1973]; 5 mM for choline (heart enzyme) [White 1973]
Source tissue in Oryctolagus cuniculus: brain [White 1973, Liu 2002]; heart [White 1973]
Storage in Oryctolagus cuniculus: -20°C, 0.05% bovine albumin, repeated thawing and freezing does not significantly affect enzyme activity over a period of several months [White 1973]
Names used in Oryctolagus cuniculus: CarAc [White 1973]

Protein in Columba livia: studied in [Prieto 2006, Jaudzems 2009]
Substrates and products in Columba livia: acetyl-CoA + carnitine <=> CoA + acetylcarnitine [Jaudzems 2009]
Inhibitors (-) in Columba livia: 3-(2,2,2-trimethylhydrazinium)-propionate (mildronate, competitive (binding to the carnitine binding site)) [Jaudzems 2009]
Ki in Columba livia: 1.6 mM for 3-(2,2,2-trimethylhydrazinium)-propionate (0.0625 mM carnitine) [Jaudzems 2009]
IC50 in Columba livia: 1.44 mM for 3-(2,2,2-trimethylhydrazinium)-propionate (0.0625 mM carnitine) [Jaudzems 2009]
KM in Columba livia: 0.395 mM for carnitine [Jaudzems 2009]
Source tissue in Columba livia: muscle (breast) [Prieto 2006]; muscle (breast muscle) [Jaudzems 2009]
Application in Columba livia: analysis (determination of free and total carnitine in plasma by an enzymatic reaction and spectrophotometric quantitation spectrophotometric determination of carnitine. the detection limit is 0.0017 mM/l in plasma) [Prieto 2006]
Names used in Columba livia: carnitine acetyltransferase [Jaudzems 2009]

Protein in Torulopsis bovina: studied in [Farrell 1984, Kispal 1991]
Natural substrates and products in Torulopsis bovina: acyl-CoA + carnitine <=> acylcarnitine + CoASH [Farrell 1984, Kispal 1991]; acylcarnitine + CoASH <=> acyl-CoA + carnitine [Farrell 1984, Kispal 1991]
Substrates and products in Torulopsis bovina: acetyl-CoA + L-(-)carnitine <=> O-acetylcarnitine + CoASH [Farrell 1984, Kispal 1991]; no carnitine acyltransferase activity with acyl CoAs of carbon chain lengths greater than 3 [Farrell 1984]; O-acetylcarnitine + CoASH <=> acetyl-CoA + L-(-)carnitine [Farrell 1984, Kispal 1991]
Localisation in Torulopsis bovina: mitochondrion [Farrell 1984, Kispal 1991]; mitochondrial matrix [Kispal 1991]

Protein in Cutaneotrichosporon curvatum / Cyberlindnera jadinii / Lipomyces starkeyi: studied in [Jernejc 1996]
Natural substrates and products in Cutaneotrichosporon curvatum / Cyberlindnera jadinii / Lipomyces starkeyi: acetyl-CoA + carnitine <=> O-acetylcarnitine + CoASH [Jernejc 1996]; acyl-CoA + carnitine <=> acylcarnitine + CoASH [Jernejc 1996]; acylcarnitine + CoASH <=> acyl-CoA + carnitine [Jernejc 1996]; O-acetylcarnitine + CoASH <=> acetyl-CoA + carnitine [Jernejc 1996]
Substrates and products in Cutaneotrichosporon curvatum / Cyberlindnera jadinii / Lipomyces starkeyi: acetyl-CoA + L-(-)carnitine <=> O-acetylcarnitine + CoASH [Jernejc 1996]; O-acetylcarnitine + CoASH <=> acetyl-CoA + L-(-)carnitine [Jernejc 1996]
Names used in Cutaneotrichosporon curvatum / Cyberlindnera jadinii / Lipomyces starkeyi: CAT [Jernejc 1996]

Protein in Aspergillus nidulans: studied in [Hynes 2011]
Function in Aspergillus nidulans: physiological function (protein is essential for growth on fatty acids as well as acetate. Mislocalization of the enzyme to the cytoplasm does not result in loss of growth on acetate but prevents growth on fatty acids. The mitochondrial enzyme is essential for the transfer of acetyl units to mitochondria, peroxisomal localization is required only for transfer from peroxisomes to mitochondria. Peroxisomal enzyme is not required for the import of acetyl-CoA into peroxisomes for conversion to malate by malate synthase, and export of acetyl-CoA from peroxisomes to the cytoplasm is independent of FacC when malate synthase is mislocalized to the cytoplasm) [Hynes 2011]
Localisation in Aspergillus nidulans: mitochondrion (sequence contains a N-terminal mitochondrial targeting sequence and a C-terminal peroxisomal targeting sequence and protein is localized to both peroxisomes and mitochondria) [Hynes 2011]; peroxisome (sequence contains a N-terminal mitochondrial targeting sequence and a C-terminal peroxisomal targeting sequence and protein is localized to both peroxisomes and mitochondria) [Hynes 2011]
Post-translational modification in Aspergillus nidulans: proteolytic modification (sequence contains a N-terminal mitochondrial targeting sequence and a C-terminal peroxisomal targeting sequence and protein is localized to both peroxisomes and mitochondria) [Hynes 2011]
Subunits in Aspergillus nidulans: x * 68500, calculated [Hynes 2011]
Molecular weight in Aspergillus nidulans: 68500 Da (x * 68500, calculated) [Hynes 2011]
Names used in Aspergillus nidulans: acuJ [Hynes 2011]

Protein in Rattus norvegicus Sprague-Dawley: Sprague-Dawley [Farrell 1984, Abbas 1998]
Natural substrates and products in Rattus norvegicus Sprague-Dawley: acyl-CoA + carnitine <=> acylcarnitine + CoASH [Abbas 1998]; acylcarnitine + CoASH <=> acyl-CoA + carnitine [Abbas 1998]; O-acetylcarnitine + CoASH <=> acetyl-CoA + carnitine [Abbas 1998]
Substrates and products in Rattus norvegicus Sprague-Dawley: acetyl-CoA + L-(-)carnitine <=> O-acetylcarnitine + CoASH [Abbas 1998]; O-acetylcarnitine + CoASH <=> acetyl-CoA + L-(-)carnitine [Abbas 1998]

Protein in Mus musculus BALB/c: BALB/c [Lu 1994]
Natural substrates and products in Mus musculus BALB/c: acyl-CoA + carnitine <=> acylcarnitine + CoASH [Lu 1994]; acylcarnitine + CoASH <=> acyl-CoA + carnitine [Lu 1994]; O-acetylcarnitine + CoASH <=> acetyl-CoA + carnitine [Lu 1994]
Substrates and products in Mus musculus BALB/c: acetyl-CoA + L-(-)carnitine <=> O-acetylcarnitine + CoASH [Lu 1994]; O-acetylcarnitine + CoASH <=> acetyl-CoA + L-(-)carnitine [Lu 1994]

Protein in Mus musculus S3T3(ATCC CCL-92): S3T3(ATCC CCL-92) [Brunner 1997]
Natural substrates and products in Mus musculus S3T3(ATCC CCL-92): acyl-CoA + carnitine <=> acylcarnitine + CoASH [Brunner 1997]; acylcarnitine + CoASH <=> acyl-CoA + carnitine [Brunner 1997]; O-acetylcarnitine + CoASH <=> acetyl-CoA + carnitine [Brunner 1997]
Substrates and products in Mus musculus S3T3(ATCC CCL-92): acetyl-CoA + L-(-)carnitine <=> O-acetylcarnitine + CoASH [Brunner 1997]; O-acetylcarnitine + CoASH <=> acetyl-CoA + L-(-)carnitine [Brunner 1997]

Protein in Mus musculus 129/Sv: Sv/129 mice [Westin 2008]

References:
[Farrell 1984] Farrell, S.O.; Fiol, C.J.; Reddy, J.K.; Bieber, L.L. Properties of purified carnitine acyltransferases of mouse liver peroxisomes (1984), J. Biol. Chem., 259, 13089-13095.
[Chase 1965] Chase, J.F.A.; Pearson, D.J.; Tubbs, P.K. The preparation of crystalline carnitine acetyltransferase (1965), Biochim. Biophys. Acta, 96, 162-165.
[White 1973] White, H.L.; Wu, J.C. Choline and carnitine acetyltransferases of heart (1973), Biochemistry, 12, 841-846.
[Edwards 1974] Edwards, Y.H.; Chase, J.F.A.; Edwards, M.R.; Tubbs, P.K. Carnitine acetyltransferase: the question of multiple forms (1974), Eur. J. Biochem., 46, 209-215.
[Bieber 1981] Bieber, L.L.; Markwell, M.A.K. Peroxisomal and microsomal carnitine acetyltransferases (1981), Methods Enzymol., 71, 351-358.
[Huckle 1983] Huckle, W.R.; Tamblyn, T.M. Purification and properties of carnitine acetyltransferases from bovine spermatozoa and heart (1983), Arch. Biochem. Biophys., 226, 94-110.
[Kispal 1991] Kispal, G.; Cseko, J.; Alkonyi, I.; Sandor, A. Isolation and characterization of carnitine acetyltransferase from S. cerevisiae (1991), Biochim. Biophys. Acta, 1085, 217-222.
[Lu 1994] Lu, F.J.; Huang, T.S.; Chen, Y.S. Effects of humic acid-metal complexes on hepatic carnitine palmitoyltransferase, carnitine acetyltransferase and catalase activities (1994), Environ. Toxicol. Chem., 13, 435-441.
[Alhomida 1996a] Alhomida, A.S. Inhibition studies of the carnitine acetyltransferase from skeletal muscle of the camel (Camelus dromedarius) by sulfhydryl reagents and metal ions (1996), Biochem. Mol. Biol. Int., 39, 923-931.
[Alhomida 1996b] Alhomida, A.S.; Al-Jafari, A.A.; Duhaiman, A.S.; Rabbani, N.; Junaid, M.A. Kinetic properties of purified carnitine acetyltransferase from the skeletal muscle of Arabian camel (Camelus dromedarius) (1996), Biochimie, 78, 204-208.
[Alhomida 1996c] Alhomida, A.S.; Duhaiman, A.S.; Al-Jafari, A.A.; Junaid, M.A. Purification of carnitine acetyltransferase from skeletal muscle of the camel (Camelus dromedarius) (1996), Mol. Cell. Biochem., 165, 95-101.
[Jernejc 1996] Jernejc, K.; Legisa, M. Purification and properties of carnitine acetyltransferase from citric acid producing Aspergillus niger (1996), Appl. Biochem. Biotechnol., 60, 151-158.
[Kawachi 1996a] Kawachi, H.; Atomi, H.; Ueda, M.; Hashimoto, N.; Kobayashi, K.; Yoshida, T.; Kamasawa, N.; Osumi, M.; Tanaka, A. Individual expression of Candida tropicalis peroxisomal and mitochondrial carnitine acetyltransferase-encoding genes and subcellular localization of the products in Saccharomyces cerevisiae (1996), J. Biochem., 120, 731-735.
[Kawachi 1996b] Kawachi, H.; Atomi, H.; Ueda, M.; Tanaka, A. Peroxisomal and mitochondrial carnitine acetyltransferases of the n-alkane-assimilating yeast Candida tropicalis. Analysis of gene structure and translation products (1996), Eur. J. Biochem., 238, 845-852.
[Sheridan 1996] Sheridan, R.; Ratledge, C. Changes in cell morphology and carnitine acetyltransferase activity in Candida albicans following growth on lipids and serum and after in vivo incubation in mice (1996), Microbiology, 142, 3171-3180.
[Brunner 1997] Brunner, S.; Kramar, K.; Denhardt, D.T.; Hofbauer, R. Cloning and characterization of murine carnitine acetyltransferase: evidence for a requirement during cell cycle progression (1997), Biochem. J., 322, 403-410.
[Abbas 1998] Abbas, A.S.; Wu, G.; Schulz, H. Carnitine acetyltransferase is not a cytosolic enzyme in rat heart and therefore cannot function in the energy-linked regulation of cardiac fatty acid oxidation (1998), J. Mol. Cell. Cardiol., 30, 1305-1309.
[Liu 2002] Liu, J.; Killilea, D.W.; Ames, B.N. Age-associated mitochondrial oxidative decay: improvement of carnitine acetyltransferase substrate-binding affinity and activity in brain by feeding old rats acetyl-L-carnitine and/or R-alpha -lipoic acid (2002), Proc. Natl. Acad. Sci. USA, 99, 1876-1881.
[Prieto 2006] Prieto, J.A.; Andrade, F.; Aldamiz-Echevarria, L.; Sanjurjo, P. Determination of free and total carnitine in plasma by an enzymatic reaction and spectrophotometric quantitation spectrophotometric determination of carnitine (2006), Clin. Biochem., 39, 1022-1027.
[Cordente 2007] Cordente, A.G.; Swiegers, J.H.; Hegardt, F.G.; Pretorius, I.S. Modulating aroma compounds during wine fermentation by manipulating carnitine acetyltransferases in Saccharomyces cerevisiae (2007), FEMS Microbiol. Lett., 267, 159-166.
[Westin 2008] Westin, M.A.; Hunt, M.C.; Alexson, S.E. Short- and medium-chain carnitine acyltransferases and acyl-CoA thioesterases in mouse provide complementary systems for transport of beta-oxidation products out of peroxisomes (2008), Cell. Mol. Life Sci., 65, 982-990.
[Franken 2008] Franken, J.; Kroppenstedt, S.; Swiegers, J.H.; Bauer, F.F. Carnitine and carnitine acetyltransferases in the yeast Saccharomyces cerevisiae: a role for carnitine in stress protection (2008), Curr. Genet., 53, 347-360.
[Zhou 2008] Zhou, H.; Lorenz, M.C. Carnitine acetyltransferases are required for growth on non-fermentable carbon sources but not for pathogenesis in Candida albicans (2008), Microbiology, 154, 500-509.
[Sharma 2008] Sharma, S.; Sud, N.; Wiseman, D.; Carter, A.; Kumar, S.; Hou, Y.; Rau, T.; Wilham, J.; Harmon, C.; Oishi, P.; Fineman, J.; Black, S. Altered carnitine homeostasis is associated with decreased mitochondrial function and altered nitric oxide signaling in lambs with pulmonary hypertension (2008), Am. J. Physiol. Lung Cell Mol. Physiol., 294, L46-L56.
[Strijbis 2008] Strijbis, K.; van Roermund, C.W.; Visser, W.F.; Mol, E.C.; van den Burg, J.; MacCallum, D.M.; Odds, F.C.; Paramonova, E.; Krom, B.P.; Distel, B. Carnitine-dependent transport of acetyl coenzyme A in Candida albicans is essential for growth on nonfermentable carbon sources and contributes to biofilm formation (2008), Eukaryot. Cell, 7, 610-618.
[Jaudzems 2009] Jaudzems, K.; Kuka, J.; Gutsaits, A.; Zinovjevs, K.; Kalvinsh, I.; Liepinsh, E.; Liepinsh, E.; Dambrova, M. Inhibition of carnitine acetyltransferase by mildronate, a regulator of energy metabolism (2009), J. Enzyme Inhib. Med. Chem., 24, 1269-1275.
[Hynes 2011] Hynes, M.J.; Murray, S.L.; Andrianopoulos, A.; Davis, M.A. Role of carnitine acetyltransferases in acetyl coenzyme A metabolism in Aspergillus nidulans (2011), Eukaryot. Cell, 10, 547-555.
[Strijbis 2010] Strijbis, K.; van Roermund, C.W.; van den Burg, J.; van den Berg, M.; Hardy, G.P.; Wanders, R.J.; Distel, B. Contributions of carnitine acetyltransferases to intracellular acetyl unit transport in Candida albicans (2010), J. Biol. Chem., 285, 24335-24346.
[Seiler 2014] Seiler, S.E.; Martin, O.J.; Noland, R.C.; Slentz, D.H.; DeBalsi, K.L.; Ilkayeva, O.R.; An, J.; Newgard, C.B.; Koves, T.R.; Muoio, D.M. Obesity and lipid stress inhibit carnitine acetyltransferase activity (2014), J. Lipid Res., 55, 635-644.